Organism: Homo sapiens
EC: 1.14.13.-

## Reactions catalysed
2-Hexaprenyl-6-methoxyphenol + Oxygen => 2-Hexaprenyl-6-methoxy-1,4-benzoquinone + Water

Enzyme or complex: Ubiquinone biosynthesis monooxygenase COQ6 (COQ6, UniProt Q9Y2Z9)